Ligand: EFNA6
Organism: Mus musculus

Receptors in cell-cell communication lists:
Epha2 (Ephrin type-A receptor 2): listed by Yuzwa 2016